Regulon: LiuR regulon
Organism: Rhodobacter sphaeroides 2.4.1
Source: RegPrecise 3
Regulator type: Transcription factor
Regulation mode: repressor
Size: 5 genes in 1 operons
Method: comparative genomics reconstruction; positions are relative to the first gene's start codon
Biological process: Branched-chain amino acid degradation
Regulator family: MerR
Regulator locus tag: RSP_2200
Regulog: LiuR - Rhodobacterales

Regulated operons:
Operon liuR-acdH-PF04828-acdA-acdB
  Site: GTTTACGTCAACGTCAAG at -87 (score 6.3)
  liuR (RSP_2200): Predicted transcriptional regulator LiuR of leucine degradation pathway, MerR family
  acdH (RSP_2199): Acyl-CoA dehydrogenase (EC 1.3.99.3)
  PF04828 (RSP_2198): Glutathione S-transferase, unnamed subgroup (EC 2.5.1.18)
  acdA (RSP_2197): 3-ketoacyl-CoA thiolase (EC 2.3.1.16) @ Acetyl-CoA acetyltransferase (EC 2.3.1.9)
  acdB (RSP_2196): Enoyl-CoA hydratase [isoleucine degradation] (EC 4.2.1.17) / 3-hydroxyacyl-CoA dehydrogenase (EC 1.1.1.35) / 3-hydroxybutyryl-CoA epimerase (EC 5.1.2.3)
